Organism: Homo sapiens
EC: 3.5.3.18
Location: Cytoplasmic
General function: Involved in hydrolase activity, acting on carbon-nitrogen (but not peptide) bonds, in linear amidines
Specific function: Hydrolyzes N(G),N(G)-dimethyl-L-arginine (ADMA) and N(G)-monomethyl-L-arginine (MMA) which act as inhibitors of NOS. Has therefore a role in the regulation of nitric oxide generation.
Domains: Amidinotransf (PF02274)

Associated metabolites:
Dimethylamine; Citrulline (PMID 14766200, 10950934, 12615801); Asymmetric dimethylarginine; Water

Gene Ontology:
Biological process: arginine catabolic process; positive regulation of nitric oxide biosynthetic process; regulation of systemic arterial blood pressure; nitric oxide mediated signal transduction; citrulline metabolic process; positive regulation of angiogenesis
Cellular component: mitochondrion
Component: cytoplasm; intracellular part; cell part
Function: hydrolase activity, acting on carbon-nitrogen (but not peptide) bonds; hydrolase activity; catalytic activity; hydrolase activity, acting on carbon-nitrogen (but not peptide) bonds, in linear amidines
Molecular function: metal ion binding; dimethylargininase activity; amino acid binding

References:
PMID 15489334, PMID 19413330, PMID 9874257, PMID 10493931, PMID 18171027, PMID 17273169, PMID 19663506

Protein: N(G),N(G)-dimethylarginine dimethylaminohydrolase 1 (gene DDAH1, UniProt O94760, HMDBP00767, locus 1p22); also called DDAH-1, DDAHI, Dimethylargininase-1, Dimethylarginine dimethylaminohydrolase 1